RAG guanosine triphosphatase complex
Organism: Drosophila melanogaster
Complex Portal accession: CPX-26517
Also called: Rag A/D complex

GTPase which is tethered to vacuole membranes through its association with the Lam/Ragulator complex (CPX-26512). Plays a role in TORC1 signalling, modulating cellular response to nutrients.

Properties: RAG heterodimers are only active for mTORC1 binding when RRAGA or RRAGB is GTP-bound and RRAGC or RRAGD is GDP-bound GTP binding to one RRAG protein locks the heterodimer to prevent GTP binding and induces GTP hydrolysis by the other subunit.

Gene Ontology: Gtr1-Gtr2 GTPase complex (GO:1990131); positive regulation of TORC1 signaling (GO:1904263); GTPase activity (GO:0003924)

Components:
- GTP(4-) (CHEBI:37565)
- GDP(3-) (CHEBI:58189)
- RagC-D (UniProt Q7K519)
- RagA-B (UniProt Q9VHJ4)

Rhea reactions: RHEA:19669
Evidence: biological system reconstruction evidence based on inference from background scientific knowledge used in manual assertion (ECO:0005547)
References: PMID 37302067, PMID 39513902